# Small cell lung cancer
KEGG network variation map nt06267, Homo sapiens
Category: Disease view; Cancer

Members
* PTEN-PIP3-AKT signaling pathway (N00220): PTEN -| PIP3 -> AKT
* Deleted PTEN to PI3K signaling pathway (N00051): PTEN* // PIP3 -> AKT
* Mutation-inactivated PTEN to PI3K signaling pathway (N00052): PTEN* // PIP3 -> AKT
* p15-Cell cycle G1/S (N00090): (MYC+MAX) -| ZBTB17 => CDKN2B -| (CCND+CDK4/6) -> RB1 // E2F
* Amplified MYC to p15-cell cycle G1/S (N00088): (MYC*+MAX) -| ZBTB17 => CDKN2B -| (CCND+CDK4/6) -> RB1 // E2F
* Amplified MYC to cell cycle G1/S (N00089): (MYC*+MAX) => (CCND+CDK4/6) -> RB1 // E2F
* p27-Cell cycle G1/S (N00091): (SCF+SKP2) -| CDKN1B -| ((CCNA,CCNE)+CDK2) -> RB1 // E2F
* Amplified MYC to p27-cell cycle G1/S (N00092): (MYC*+MAX) => CKS1B -> (SCF+SKP2) -| CDKN1B -| (CCNE+CDK2) -> RB1 // E2F
* Loss of RB1 to cell cycle G1/S (N00074): RB1* // E2F
* Mutation-inactivated RB1 to cell cycle G1/S (N00075): RB1* // E2F
* Intrinsic apoptotic pathway (N00098): (PMAIP1,BBC3,BAD,BCL2L11) -| (BCL2,BCL2L1) -| (BAX,BAK1) -> CYCS == APAF1 -> CASP9 -> (CASP3,CASP7)
* BCL2-overexpression to intrinsic apoptotic pathway (N00100): BCL2* -| BAX -> CYCS == APAF1 -> CASP9 -> (CASP3,CASP7)
* Mutation-inactivated TP53 to transcription (N00115): TP53* // (CDKN1A,GADD45,BAX,BAK1,DDB2,POLK)

Diseases
* Small cell lung cancer (H00013)

Cross-references
* PATH: hsa05222
